Type: peptide

Targets:
1. SST2 receptor [Sstr2] (antagonist; pKi 7.6; rat; PMID 9544214)
2. SST3 receptor [SSTR3] (antagonist; pKi 7.0; human; PMID 9544214)
3. SST5 receptor [SSTR5] (antagonist; pKi 7.3; human; PMID 10354394)

Ligand: PRL-2970